A3/b1 integrin
Type: complex
Organism: Homo sapiens
Identifier: SIGNOR-C161
Members: ITGB1, ITGA3

Targets:
1. A3/b1 integrin (complex) up-regulates Cell_adhesion (phenotype) (indirect). PMID 25388208
2. A3/b1 integrin (complex) up-regulates the activity of PTK2 (indirect). PMID 15688067